# hsa-miR-3144-5p

Organism: Homo sapiens
Source: miRTarBase
Content: experimentally tested microRNA to target interactions; genes are those of the organism named

Weak evidence from HITS-CLIP, PMID 19536157 (4):
CALU, DNAJC30, SAPCD2, SEC14L6

Weak evidence from HITS-CLIP, PMID 23313552 (5):
CYBRD1, PPP1R10, TBC1D13, TBPL1, ZBTB46

Weak evidence from HITS-CLIP, PMID 23824327 (5):
CFAP263, MYO1H, TBX2, TLX1, TMED4

Weak evidence from HITS-CLIP, PMID 27418678 (1):
CELF5

Weak evidence from PAR-CLIP, PMID 20371350 (3):
- CDCP1 (CUB domain containing protein 1)
- HNRNPAB (heterogeneous nuclear ribonucleoprotein A/B)
- NFIX (nuclear factor I X)

Weak evidence from PAR-CLIP, PMID 21572407 (1):
- VAT1 (vesicle amine transport 1)

Weak evidence from PAR-CLIP, PMID 23446348 (2):
PPP1R9B, SLC25A37

Weak evidence from PAR-CLIP, PMID 23592263 (24):
- FIBCD1 (fibrinogen C domain containing 1)
- PRRC2A (proline rich coiled-coil 2A)
- MKNK2 (MAPK interacting serine/threonine kinase 2)
- SLC47A1 (solute carrier family 47 member 1)
- LDOC1 (LDOC1 regulator of NFKB signaling)
- MID1IP1 (MID1 interacting protein 1)
- AGO2 (argonaute RISC catalytic component 2)
- TRMT9B (tRNA methyltransferase 9B (putative))
- LDB1 (LIM domain binding 1)
- BCAM (basal cell adhesion molecule (Lutheran blood group))
- EIF5AL1 (eukaryotic translation initiation factor 5A like 1)
- REXO1 (RNA exonuclease 1 homolog)
- PLXND1 (plexin D1)
- RPH3AL (rabphilin 3A like (without C2 domains))
- GPRC5A (G protein-coupled receptor class C group 5 member A)
- PEDS1-UBE2V1 (PEDS1-UBE2V1 readthrough)
- B3GALNT2 (beta-1,3-N-acetylgalactosaminyltransferase 2)
- UBE2V1 (ubiquitin conjugating enzyme E2 V1)
- ARL5C (ARF like GTPase 5C)
- KLHDC3 (kelch domain containing 3)
- BLCAP (BLCAP apoptosis inducing factor)
- PEDS1 (plasmanylethanolamine desaturase 1)
- GPRIN1 (G protein regulated inducer of neurite outgrowth 1)
- BCL7B (BAF chromatin remodeling complex subunit BCL7B)

Weak evidence from PAR-CLIP, PMID 26701625 (21):
- BRD2 (bromodomain containing 2)
- CLDN4 (claudin 4)
- DAB2IP (DAB2 interacting protein)
- EIF5A (eukaryotic translation initiation factor 5A)
- ESYT1 (extended synaptotagmin 1)
- GIPC1 (GIPC PDZ domain containing family member 1)
- HLA-C (major histocompatibility complex, class I, C)
- HOXA7 (homeobox A7)
- HSP90AB1 (heat shock protein 90 alpha family class B member 1)
- LARP1 (La ribonucleoprotein 1, translational regulator)
- MARCKSL1 (MARCKS like 1)
- MSN (moesin)
- ONECUT3 (one cut homeobox 3)
- PGAM1 (phosphoglycerate mutase 1)
- PKM (pyruvate kinase M1/2)
- POLR2F (RNA polymerase II, I and III subunit F)
- SEPTIN9 (septin 9)
- TCF3 (transcription factor 3)
- U2AF2 (U2 small nuclear RNA auxiliary factor 2)
- ZBTB37 (zinc finger and BTB domain containing 37)
- ZNF516 (zinc finger protein 516)

Weak evidence from PAR-CLIP, PMID 27292025 (4):
- SESN1 (sestrin 1)
- PNPLA7 (patatin like domain 7, lysophospholipase)
- RNF126 (ring finger protein 126)
- ZNF512B (zinc finger protein 512B)
